Organism: Ruegeria sp. (strain TM1040) (Silicibacter sp.)

Member: Bifunctional protein GlmU, gene glmU (TM1040_0728), UniProt Q1GIQ5, EC 2.7.7.23, 2.3.1.157
  alpha-D-glucosamine 1-phosphate + acetyl-CoA = N-acetyl-alpha-D-glucosamine 1-phosphate + CoA + H(+) [RHEA:13725]
  N-acetyl-alpha-D-glucosamine 1-phosphate + UTP + H(+) = UDP-N-acetyl-alpha-D-glucosamine + diphosphate [RHEA:13509]
  Cofactors: Mg(2+)
  Location: Cytoplasm
  Function: Catalyzes the last two sequential reactions in the de novo biosynthetic pathway for UDP-N-acetylglucosamine (UDP-GlcNAc). The C-terminal domain catalyzes the transfer of acetyl group from acetyl coenzyme A to glucosamine-1-phosphate (GlcN-1-P) to produce N-acetylglucosamine-1-phosphate (GlcNAc-1-P), which is converted into UDP-GlcNAc by the transfer of uridine 5-monophosphate (from uridine 5-triphosphate), a reaction catalyzed by the N-terminal domain.
  Evidence for the pathway: by sequence model

Pathway: LPS lipid A biosynthesis (bacterial outer membrane biogenesis) in Ruegeria sp. (strain TM1040) (Silicibacter sp.).
